Reaction: 7(1)-hydroxychlorophyllide a (MNXM1107778) + O2 (MNXM735438) + NADPH (MNXM738702) = chlorophyllide b (MNXM1108545) + NADP(+) (MNXM5)
Not balanced or not checked.
Compounds:
- 7(1)-hydroxychlorophyllide a (MNXM1107778; chebi:48396), C35H34MgN4O6, charge 0, SMILES C=CC1=C(C)/C2=C/C3=N/C(=C4\C5=C(C(=O)[C@@H]4C(=O)OC)C(C)=C4/C=C6\N=C(/C=C/1N2[Mg]N45)C(CO)=C6CC)[C@@H](CCC(=O)O)[C@@H]3C
- O2 (MNXM735438; chebi:15379), O2, charge 0, SMILES O=O
- NADPH (MNXM738702; chebi:57783), C21H26N7O17P3, charge -4, SMILES NC(=O)C1=CN([C@@H]2O[C@H](COP(=O)([O-])OP(=O)([O-])OC[C@H]3O[C@@H](N4C=NC5=C4N=CN=C5N)[C@H](OP(=O)([O-])[O-])[C@@H]3O)[C@@H](O)[C@H]2O)C=CC1
- chlorophyllide b (MNXM1108545; chebi:38209), C35H32MgN4O6, charge 0, SMILES C=CC1=C2/C=C3\N=C(/C=C4/C(C)=C5C(=O)[C@H](C(=O)OC)C6=C5N4[Mg]N2C(=C1C)/C=C1\N=C6[C@@H](CCC(=O)O)[C@@H]1C)C(CC)=C3C=O
- NADP(+) (MNXM5; chebi:58349), C21H25N7O17P3, charge -3, SMILES NC(=O)C1=CC=C[N+]([C@@H]2O[C@H](COP(=O)([O-])OP(=O)([O-])OC[C@H]3O[C@@H](N4C=NC5=C4N=CN=C5N)[C@H](OP(=O)([O-])[O-])[C@@H]3O)[C@@H](O)[C@H]2O)=C1

The same reaction in each source database:
- ModelSEED: NADPH + O2 + 7-Hydroxychlorophyllide a = NADP + Chlorophyllide b

Names: RXN-7677; reac_962

Source identifiers: ModelSEED rxn30916
MetaNetX MNXR179499
